MNXR106185: Resistance-Nodulation-Cell Division (RND)

Reaction: hydrogencarbonate (MNXM1094693) [side 1] + 2,4-dinitrophenyl-S-glutathione (MNXM1101886) [side 1] + Prostaglandin E3 (MNXM740256) [side 2] = hydrogencarbonate (MNXM1094693) [side 2] + 2,4-dinitrophenyl-S-glutathione (MNXM1101886) [side 2] + Prostaglandin E3 (MNXM740256) [side 1]
Mass and charge balanced. Transport between compartments.
Compounds:
- hydrogencarbonate (MNXM1094693; chebi:17544), CHO3, charge -1, SMILES [H]OC(=O)[O-]
- 2,4-dinitrophenyl-S-glutathione (MNXM1101886; chebi:133977), C16H18N5O10S, charge -1, SMILES [NH3+][C@@H](CCC(=O)N[C@@H](CSC1=C([N+](=O)[O-])C=C([N+](=O)[O-])C=C1)C(=O)NCC(=O)[O-])C(=O)[O-]
- Prostaglandin E3 (MNXM740256; biggM:HC02213), C20H29O5, charge -1, SMILES CC/C=C\C[C@H](O)C=C[C@H]1[C@H](O)CC(=O)[C@@H]1C/C=C\CCCC(=O)[O-]
EC numbers: 2.A.60.1.5

The same reaction in each source database:
- BiGG r2288 (Resistance-Nodulation-Cell Division (RND)): Bicarbonate [extracellular] + S-glutathionyl-2-4-dinitrobenzene [extracellular] + Prostaglandin E3 [cytosol] = Bicarbonate [cytosol] + S-glutathionyl-2-4-dinitrobenzene [cytosol] + Prostaglandin E3 [extracellular]
